Subunit: TUBGCP5
Organism: Homo sapiens

Complexes listed under this subunit:
- MZT1 x2, TUBGCP5 x2 [PDB; PDB:6l81]